Organism: Homo sapiens

Regulation collected from pathway and interaction resources:
1. ATM (Serine-protein kinase ATM) acts on [this gene product] [SPIKE; PMID 17525332]
2. AR (Androgen receptor) regulates transcription of [this gene product] [HTRIdb; PMID 20610535]
3. FOXP3 (Forkhead box protein P3) regulates transcription of [this gene product] [HTRIdb; PMID 20554955]
4. Binding partners, no direction known: GTPBP3 [HPRD, SPIKE; PMID 16189514, 16713569]; HDAC1 [HINT, IntAct; PMID 23752268, 26496610, 33961781, 35271311]

Intercellular roles and location: intracellular

Target: SINHCAF
Identifier: Q9NP50
Protein name: SIN3-HDAC complex-associated factor